Downregulation of miR-146a-5p Promotes Acute Pancreatitis through Activating the TLR9/NLRP3 Signaling Pathway by Targeting TRAF6 In Vitro Rat Model
Downregulation of miR-146a-5p Promotes Acute Pancreatitis through Activating the TLR9/NLRP3 Signaling Pathway by Targeting TRAF6 In Vitro Rat Model. Dehai Deng, et al. Comput Math Methods Med. 2022;2022:1747470. PMC9586766, F5

Cartoon illustration of miR-146a-5p regulating acute pancreatitis.

Text mining of the figure suggests these Homo sapiens genes: NLRP3, TLR9, STS, PYCARD, IL1A, IL1B, IL18
